# NCOA4-RXRA complex

Organism: Homo sapiens
Source: CORUM
Cell line: DU145 cells
Purification: two hybrid; coimmunoprecipitation
Reference: PMID 10347167

Formation of the NCOA4-RXRA complex is ligand-independent.

Subunits (2):
- NCOA4 (nuclear receptor coactivator 4): Nuclear receptor coactivator 4
- RXRA (retinoid X receptor alpha): Retinoic acid receptor RXR-alpha

Synonyms: ARA70-RXRA complex
Functions: nucleus; positive regulation of DNA-templated transcription; cellular response to retinoic acid
Drugs: Using luciferase reporter gene experiments in DU145 cells, it was shown that alitretinoin (9-cis-retinoic acid) slightly increases the activity of the NCOA4-RXRA complex (PMID: 10347167).
